Drug group: Rabacfosadine
KEGG drug group DG01862

Members
* D10723  Rabacfosadine (USAN/INN)
* D10724  Rabacfosadine succinate (USAN)
